A biosynthetic gene cluster
Organism: Streptomyces griseus subsp. griseus NBRC 13350 (NCBI taxon 455632)
Biosynthetic class: terpene
Locus: AP009493.1, positions 8206573-8214963
Annotation: completeness unknown, quality questionable.

Genes, in cluster order
- crtY (SGR_6824, BAG23653.1): putative lycopene cyclase. predicted role: biosynthetic; domains Lycopene_cycl
- crtT (SGR_6825, BAG23654.1): putative methyltransferase. predicted role: biosynthetic, additional
- crtU (SGR_6826, BAG23655.1): putative beta-carotene desaturase/methylase. predicted role: biosynthetic, additional; domains DAO
- crtV (SGR_6827, BAG23656.1): putative methylesterase
- crtB (SGR_6828, BAG23657.1): putative phytoene synthase. predicted role: biosynthetic; domains phytoene_synt
- crtI (SGR_6829, BAG23658.1): putative phytoene dehydrogenase. predicted role: biosynthetic, additional; domains DAO
- crtE (SGR_6830, BAG23659.1): putative geranylgeranyl pyrophosphate synthase. predicted role: biosynthetic, additional

References: PMID 10395965

This cluster makes isorenieratene (MIBiG BGC0000664).

Compounds
- isorenieratene: C40H48, 528.3756 Da; SMILES CC1=C(C(=C(C=C1)C)/C=C/C(=C/C=C/C(=C/C=C/C=C(/C=C/C=C(/C=C/C2=C(C=CC(=C2C)C)C)\C)\C)/C)/C)C; bioactivity: antioxidant, pigment; database ids pubchem:9984420